MNXR114321: D-arginine dehydrogenase

Reaction: 5-guanidino-2-oxopentanoate (MNXM1037) + NH4(+) (MNXM729302) = iminoarginine (MNXM145856) + H2O (WATER)
Mass and charge balanced.
EC numbers: 1.4.99.6 (D-arginine dehydrogenase)

The same reaction in each source database:
- KEGG R11017: Iminoarginine + H2O <=> 5-Guanidino-2-oxopentanoate + Ammonia
- MetaCyc RXN-15850: iminoarginine + H2O => 5-guanidino-2-oxopentanoate + ammonium
- Rhea 43584: iminoarginine + H2O = 5-guanidino-2-oxopentanoate + NH4(+)
- ModelSEED rxn42187: H2O + 5-carbamimidamido-2-iminopentanoate = NH3 + 2-Oxo-5-guanidinopentanoate
